Target: YWHAG
Organism: Homo sapiens
Identifier: P61981
Protein name: 14-3-3 protein gamma

Regulation collected from pathway and interaction resources:
1. AKT1 (RAC-alpha serine/threonine-protein kinase) activates YWHAG [ACSN, Wang; PMID 10722653, 10949026, 11715018, 11756412, 11923280, 15169778, 15808505, 16697215, 17052453, 17680028, 18372248, 18570873, 18636226, 20138985, 20214616, 20398329, 20832730, 9812896]
2. RAF1 (RAF proto-oncogene serine/threonine-protein kinase) activates YWHAG [BioGRID, HINT, HPRD, InnateDB, IntAct, PhosphoPoint, SPIKE, Wang; PMID 10433554, 15664191, 17353931, 25852190, 32707033, 33961781, 35271311, 36931259, 37045861, 8702721, 11697890, 16189514]
3. IGF1R (Insulin-like growth factor 1 receptor) activates YWHAG [ACSN, DOMINO, HINT, HPRD, PhosphoPoint, SPIKE; PMID 10826997, 12175651, 12444011, 12767520, 16931767, 19030972, 21540285, 15324660, 17353931, 17145710]
4. TP53 (Cellular tumor antigen p53) acts on YWHAG [ACSN, HINT, HPRD, IntAct, Lit-BM-17, SPIKE; PMID 20066118, 20182602, 20457558, 21340684, 6396087, 19933256, 22653443, 15324660, 18812399]
5. MARK3 (MAP/microtubule affinity-regulating kinase 3) acts on YWHAG [DOMINO, HINT, HPRD, IntAct, PhosphoPoint, SPIKE; PMID 15324660, 16959763, 17353931, 32707033, 33961781, 35271311, 36931259, 17145710]
6. PAK4 (Serine/threonine-protein kinase PAK 4) acts on YWHAG [DOMINO, HINT, HPRD, IntAct, PhosphoPoint, SPIKE; PMID 15324660, 17353931, 29100370, 32707033, 33961781, 35271311, 36931259, 17145710]
7. YWHAE (14-3-3 protein epsilon) activates YWHAG [DIP, HINT, HPRD, IntAct, Lit-BM-17, SPIKE, Wang; PMID 17085597, 33961781, 35271311, 36931259, 12507503, 20936779, 21988832, 17979178]
8. ARAF (Serine/threonine-protein kinase A-Raf) acts on YWHAG [DOMINO, HINT, HPRD, IntAct, PhosphoPoint, SPIKE; PMID 15324660, 17353931, 25852190, 32707033, 35271311, 36931259, 17145710]
9. BRAF (Serine/threonine-protein kinase B-raf) activates YWHAG [DOMINO, HINT, HPRD, IntAct, PhosphoPoint, SPIKE, Wang; PMID 15324660, 17353931, 32707033, 33961781, 35271311, 36931259, 17145710]
10. DYRK1A (Dual specificity tyrosine-phosphorylation-regulated kinase 1A) acts on YWHAG [DOMINO, HINT, HPRD, IntAct, PhosphoPoint, SPIKE; PMID 15324660, 17353931, 33961781, 35271311, 36931259, 36950384, 17145710]
11. CDK16 (Cyclin-dependent kinase 16) acts on YWHAG [BioGRID, HINT, HPRD, IntAct, PhosphoPoint, SPIKE; PMID 12154078, 17353931, 32707033, 35271311, 36931259, 16189514]
12. CDK17 (Cyclin-dependent kinase 17) acts on YWHAG [HINT, HPRD, IntAct, PhosphoPoint, SPIKE; PMID 15324660, 17353931, 33961781, 35271311, 36931259, 17145710]
13. MAP3K2 (Mitogen-activated protein kinase kinase kinase 2) acts on YWHAG [DOMINO, HINT, HPRD, IntAct, PhosphoPoint, SPIKE; PMID 15324660, 26496610, 32707033, 33961781, 35271311, 36931259]
14. YWHAB (14-3-3 protein beta/alpha) activates YWHAG [DIP, HINT, HPRD, IntAct, Wang; PMID 17085597, 24255178, 33961781, 35271311, 36931259, 15324660]
15. YWHAQ (14-3-3 protein theta) activates YWHAG [DIP, HINT, HPRD, InnateDB, IntAct, Wang; PMID 17085597, 15324660, 33961781, 35271311, 36931259, 21827211]
16. CLK3 (Dual specificity protein kinase CLK3) acts on YWHAG [DOMINO, HINT, HPRD, IntAct, PhosphoPoint, SPIKE; PMID 15324660, 17353931, 32707033, 33961781, 17145710]
17. GSK3A (Glycogen synthase kinase-3 alpha) acts on YWHAG [DOMINO, HINT, HPRD, IntAct, PhosphoPoint, SPIKE; PMID 15324660, 17353931, 33961781, 36931259, 17145710]
18. MAP3K3 (Mitogen-activated protein kinase kinase kinase 3) acts on YWHAG [CancerCellMap, HINT, HPRD, IntAct, NetPath, PhosphoPoint, SPIKE, Wang; PMID 14743216, 32707033, 33961781, 36931259, 17145710]
19. WEE1 (Wee1-like protein kinase) acts on YWHAG [HINT, HPRD, IntAct, PhosphoPoint, SPIKE; PMID 17353931, 33961781, 36931259, 15324660, 17145710]
20. YWHAH (14-3-3 protein eta) activates YWHAG [HINT, HPRD, Wang; PMID 15324660, 26496610, 33961781, 35271311, 36931259]
21. BCR (Breakpoint cluster region protein) acts on YWHAG [HINT, HPRD, PhosphoPoint; PMID 29100370, 33961781, 36931259, 16045749]
22. CLK2 (Dual specificity protein kinase CLK2) acts on YWHAG [DOMINO, HINT, HPRD, IntAct, PhosphoPoint, SPIKE; PMID 15324660, 17353931, 33961781, 17145710]
23. WNK1 (Serine/threonine-protein kinase WNK1) acts on YWHAG [HINT, HPRD, IntAct, PhosphoPoint, SPIKE; PMID 33961781, 35271311, 15324660, 20936779]
24. YWHAZ (14-3-3 protein zeta/delta) activates YWHAG [HINT, Wang; PMID 26496610, 33961781, 35271311, 36931259]
25. CHEK1 (Serine/threonine-protein kinase Chk1) acts on YWHAG [HINT, HPRD, IntAct, PhosphoPoint; PMID 20639859, 36931259, 15324660]
26. KSR1 (Kinase suppressor of Ras 1) activates YWHAG [HINT, Wang; PMID 33961781, 35271311, 36931259]
27. MAP3K20 (Mitogen-activated protein kinase kinase kinase 20) acts on YWHAG [HINT, IntAct, PhosphoPoint; PMID 17353931, 33961781, 36931259]
28. SRPK1 (SRSF protein kinase 1) acts on YWHAG [DOMINO, HINT, HPRD, PhosphoPoint, SPIKE; PMID 15324660, 17353931, 17145710]
29. CLK1 (Dual specificity protein kinase CLK1) acts on YWHAG [DOMINO, HINT, HPRD, IntAct, PhosphoPoint, SPIKE; PMID 15324660, 33961781]
30. LATS2 (Serine/threonine-protein kinase LATS2) activates YWHAG [HINT, PhosphoSite, SIGNOR, iPTMnet; PMID 21118956, 25086053]
31. PAK1 (Serine/threonine-protein kinase PAK 1) acts on YWHAG [HPRD, PhosphoPoint, SPIKE; PMID 15324660, 20936779]
32. PRKCB (Protein kinase C beta type) acts on YWHAG [HPRD, PhosphoPoint, SPIKE; PMID 10433554, 16189514]
33. PRKCG (Protein kinase C gamma type) acts on YWHAG [HPRD, PhosphoPoint, SPIKE; PMID 10433554, 16713569]
34. SFN (14-3-3 protein sigma) activates YWHAG [DOMINO, HPRD, IntAct, SPIKE, Wang; PMID 15778465, 15324660]
35. SRC (Proto-oncogene tyrosine-protein kinase Src) acts on YWHAG [HPRD, PhosphoPoint, SPIKE; PMID 8702721, 16189514]
36. CAMKK1 (Calcium/calmodulin-dependent protein kinase kinase 1) acts on YWHAG [HPRD, PhosphoPoint; PMID 15324660]
37. CDK11B (Cyclin-dependent kinase 11B) acts on YWHAG [HPRD, PhosphoPoint; PMID 15883043]
38. CSNK1A1 (Casein kinase I isoform alpha) activates YWHAG [SPIKE, Wang; PMID 19860830]
39. PRKCA (Protein kinase C alpha type) activates YWHAG [HPRD, PhosphoPoint, Wang; PMID 10433554]
40. PRKCD (Protein kinase C delta type) acts on YWHAG [HPRD, PhosphoPoint; PMID 10433554]
41. PRKCQ (Protein kinase C theta type) acts on YWHAG [HPRD, PhosphoPoint; PMID 10433554]
42. PRKDC (DNA-dependent protein kinase catalytic subunit) acts on YWHAG [DOMINO, HPRD, PhosphoPoint, SPIKE; PMID 15324660]
43. Signalling regulators without a cited paper, each activates YWHAG: CSNK1D, CSNK1E, CSNK1G1, CSNK1G2, CSNK1G3, HRAS, KRAS, NRAS, PPP2CA, PPP2R1A, PPP2R2A [Wang]
44. Signalling regulators without a cited paper, each inhibits YWHAG: MAPK1, MAPK3, PIN1, PPP2R2B [Wang]
45. AR (Androgen receptor) regulates transcription of YWHAG [HTRIdb; PMID 20610535]
46. hsa-miR-141-3p targets the mRNA of YWHAG [miRTarBase; PMID 22537031]
47. hsa-miR-181b-3p targets the mRNA of YWHAG [miRTarBase; PMID 27102539]
48. hsa-miR-200c targets the mRNA of YWHAG [miRTarBase; PMID 35342350]
49. Small molecules without a cited paper, each acts on YWHAG: 31703 [CancerDrugsDB]
50. Phosphorylation at Ser59 by LATS2 [PhosphoSite, SIGNOR; PMID 21118956, 25086053]
51. Binding partners, no direction known: ABL1 [HINT, HPRD, IntAct, SPIKE; PMID 15696159, 25852190, 33961781, 35271311, 30021884, 17145710]; ABLIM1 [HINT, HPRD; PMID 33961781, 35271311, 36931259, 15324660]; ACIN1 [DOMINO, HINT, HPRD, SPIKE; PMID 15324660, 17353931, 17145710]; AFDN [HINT, HPRD, IntAct, SPIKE; PMID 15324660, 17353931, 33961781, 35271311, 36931259, 17145710]; AKAP13 [DOMINO, HINT, HPRD, IntAct, Lit-BM-17; PMID 15324660, 17353931, 33961781, 35271311]; AKT1S1 [HINT, HPRD; PMID 33961781, 35271311, 36931259, 15324660]; ALB [DOMINO, HPRD; PMID 15324660]; ANKS1A [DOMINO, HINT, HPRD, IntAct, SPIKE; PMID 15324660, 17353931, 33961781, 35271311, 36931259, 17145710]; ARHGEF16 [HINT, IntAct, SPIKE; PMID 17353931, 33961781, 36931259, 17145710]; ARHGEF2 [DOMINO, HINT, HPRD, IntAct, SPIKE; PMID 15324660, 17353931, 33961781, 36931259, 17145710]; ARHGEF7 [DOMINO, HINT, HPRD, IntAct, SPIKE; PMID 15324660, 17353931, 33961781, 35271311, 17145710]; ATP5F1A [DOMINO, HPRD, SPIKE; PMID 15324660]; ATP5F1B [DOMINO, HPRD, SPIKE; PMID 15324660]; BAD [HINT, HPRD, IntAct, SPIKE; PMID 10880354, 33961781, 36931259, 20936779]; BAIAP2 [DOMINO, HINT, HPRD, IntAct, SPIKE; PMID 15324660, 17353931, 33961781, 35271311, 36931259, 17145710]; BCLAF1 [DOMINO, HINT, HPRD, IntAct, SPIKE; PMID 15324660, 17353931, 33961781, 17145710]; C1QBP [DOMINO, HPRD, SPIKE; PMID 15324660]; CAMSAP2 [HINT, IntAct, SPIKE; PMID 17353931, 33961781, 35271311, 17145710]; CBL [HINT, HPRD, IntAct; PMID 15324660, 33961781, 35271311, 36931259, 11697890]; CCNY [DOMINO, HINT, HPRD, SPIKE; PMID 15324660, 17353931, 17145710]; CDC25B [HINT, IntAct, Wang; PMID 16672277, 26496610, 33961781, 36931259]; CDC25C [HINT, Wang; PMID 27880917, 28330616, 33961781, 35271311, 36931259]; CDC5L [DOMINO, HINT, HPRD, SPIKE; PMID 15324660, 17353931, 17145710]; CDKN1B [HPRD, SPIKE; PMID 15057270, 17145710]; CEP170 [HINT, HPRD; PMID 33961781, 36931259, 15324660]; CEP250 [HPRD, Wang; PMID 15324660]; CEP95 [HINT, IntAct, SPIKE; PMID 33961781, 20936779]; CFAP20 [DOMINO, HINT, HPRD, SPIKE; PMID 15324660, 17353931]; CFL1 [DOMINO, HPRD, SPIKE; PMID 15598710]; CGN [HINT, HPRD, IntAct, SPIKE; PMID 15324660, 17353931, 33961781, 36931259, 17145710]
52. Binding partners, no direction known: CGNL1 [HINT, IntAct, SPIKE; PMID 33961781, 20936779]; CHAF1A [SPIKE; PMID 20936779]; CLASP1 [DOMINO, HINT, HPRD, IntAct, SPIKE, Wang; PMID 15324660, 17353931, 33961781, 35271311, 36931259, 17145710]; CLASP2 [HINT, SPIKE; PMID 33961781, 35271311, 36931259, 17145710]; COPS5 [SPIKE; PMID 20936779]; CPAP [HINT, HPRD, IntAct, Lit-BM-17, SPIKE, Wang; PMID 16516142, 35271311, 20936779, 26638075]; CRTC1 [HINT, HPRD; PMID 33961781, 35271311, 36931259, 15324660]; CRTC2 [DOMINO, HINT, HPRD, IntAct, SPIKE; PMID 15324660, 33961781, 35271311, 36931259, 17353931]; CRTC3 [HINT, HPRD, IntAct, SPIKE; PMID 33961781, 35271311, 15324660, 20936779]; CSE1L [DOMINO, HPRD, SPIKE; PMID 15324660]; CTPS1 [HPRD, SPIKE; PMID 15324660, 17145710]; DCAF7 [DOMINO, HINT, HPRD, IntAct, SPIKE; PMID 15324660, 36931259]; DCP1A [HINT, HPRD; PMID 33961781, 35271311, 15324660]; DDX27 [SPIKE; PMID 20936779]; DDX39B [DOMINO, HPRD, SPIKE; PMID 15324660]; DENND4A [DOMINO, HINT, HPRD, IntAct, SPIKE; PMID 15324660, 17353931, 33961781, 35271311, 36931259, 17145710]; DFFA [DOMINO, HINT, HPRD, SPIKE; PMID 15324660, 17353931, 17145710]; DHX15 [HPRD, SPIKE; PMID 15324660]; DOCK7 [DOMINO, HINT, HPRD, IntAct, SPIKE; PMID 15324660, 35271311, 36931259]; DYNC1H1 [HPRD, Wang; PMID 15324660]; EDC3 [DOMINO, HINT, HPRD, IntAct, SPIKE; PMID 15324660, 17353931, 33961781, 35271311, 36931259, 17145710]; EEF1G [DOMINO, HPRD, SPIKE; PMID 15324660]; EIF4A3 [DOMINO, SPIKE; PMID 15324660]; EML3 [DOMINO, HINT, HPRD, IntAct, SPIKE; PMID 15324660, 17353931, 33961781, 17145710]; EPB41 [HINT, IntAct, SPIKE; PMID 17353931, 33961781, 35271311, 36931259, 17145710]; EPB41L2 [HINT, IntAct, Lit-BM-17, SPIKE; PMID 17353931, 33961781, 36931259, 20936779, 17145710]; EPB41L3 [DOMINO, HINT, HPRD, IntAct, Lit-BM-17, SPIKE; PMID 15324660, 11996670, 17353931, 24366813, 33961781, 36931259, 15116094, 20936779, 16713569]; ERC1 [DOMINO, HINT, HPRD, IntAct, SPIKE; PMID 15324660, 17353931, 33961781, 35271311, 17145710]; EXO1 [HINT, Lit-BM-17; PMID 22222486, 35271311]; FAM13B [SPIKE; PMID 20936779]
53. Binding partners, no direction known: FAM53C [HINT, IntAct, SPIKE; PMID 33961781, 35271311, 36931259, 20936779, 25416956]; FGD6 [HINT, HPRD; PMID 33961781, 36931259, 15324660]; FOXO1 [HINT, HPRD, InnateDB, SPIKE, Wang; PMID 11237865, 33961781, 35271311, 36931259, 11864996]; FOXO3 [HINT, HPRD; PMID 33961781, 35271311, 15324660]; FRMD6 [DOMINO, HINT, IntAct, SPIKE; PMID 15324660, 17353931, 24366813, 33961781, 36931259, 17145710]; FRY [DOMINO, SPIKE; PMID 15324660]; FRYL [HINT, IntAct, SPIKE; PMID 17353931, 33961781, 35271311]; GBF1 [DOMINO, HINT, HPRD, IntAct, SPIKE; PMID 15324660, 17353931, 35271311, 36931259, 17145710]; GPRASP2 [HINT, IntAct; PMID 35271311, 32814053]; HDAC4 [DOMINO, HINT, HPRD, IntAct, SPIKE; PMID 15324660, 11504882, 17159145, 17353931, 18045992, 22649097, 23752268, 33961781, 36931259, 25416956, 17145710]; HDAC5 [BioGRID, HINT; PMID 18951085, 23752268, 33961781, 35271311]; HDAC7 [DOMINO, HINT, HPRD, IntAct, SPIKE; PMID 15324660, 17353931, 23752268, 33961781, 36931259, 17145710]; HIVEP2 [HINT, IntAct, SPIKE; PMID 33961781, 20936779]; HNRNPH1 [DOMINO, HPRD, SPIKE; PMID 15324660]; HSPA1A [DOMINO, HPRD; PMID 15324660]; HSPA1B [DOMINO, SPIKE; PMID 15324660]; HSPA9 [DOMINO, HPRD, SPIKE; PMID 15324660]; HSPB6 [HINT, HPRD; PMID 15598710, 17109079]; INPP5E [HINT, HPRD; PMID 33961781, 35271311, 36931259, 15324660]; IRS1 [HINT, HPRD; PMID 15324660, 33961781, 36931259]; IRS2 [DOMINO, HINT, HPRD, IntAct, SPIKE; PMID 15324660, 17353931, 33961781, 36931259, 17145710]; IRS4 [HINT, HPRD; PMID 15324660, 35271311, 36931259]; ITPRID2 [HINT, IntAct, SPIKE; PMID 33961781, 20936779]; KIAA0408 [HPRD, SPIKE; PMID 16189514]; KIAA0930 [DOMINO, HINT, HPRD, IntAct, SPIKE; PMID 15324660, 17353931, 33961781, 35271311, 36931259, 17145710]; KIF1B [DOMINO, HINT, HPRD, IntAct, SPIKE; PMID 15324660, 17353931, 33961781, 35271311, 36931259, 17145710]; KIF1C [HINT, HPRD, IntAct, SPIKE; PMID 10559254, 33961781, 35271311, 36931259, 16189514]; KIF23 [BioGRID, DOMINO, HINT, HPRD, IntAct, SPIKE; PMID 25658096, 15324660, 17353931, 20451386, 26496610, 33961781, 35271311, 36931259, 17145710]; KIF5B [DOMINO, HINT, HPRD, IntAct, SPIKE; PMID 15324660, 17353931, 33961781, 35271311, 36931259, 17145710]; KIF5C [HINT, HPRD, IntAct, SPIKE; PMID 17353931, 33961781, 35271311, 36931259, 15324660, 17145710]
54. Binding partners, no direction known: KLC1 [HINT, IntAct, SPIKE; PMID 17353931, 33961781, 35271311, 36931259, 17145710]; KLC2 [DOMINO, HINT, HPRD, IntAct, SPIKE; PMID 15324660, 17353931, 33961781, 35271311, 36931259, 17145710]; KLC3 [HINT, HPRD, IntAct, SPIKE; PMID 33961781, 36931259, 15324660, 17353931]; KLC4 [HINT, IntAct, SPIKE; PMID 17353931, 33961781, 35271311, 36931259, 17145710]; KRT18 [HINT, HPRD, IntAct, SPIKE; PMID 35271311, 36931259, 9524113, 20936779, 16189514]; LARP1 [DOMINO, HINT, HPRD, IntAct, SPIKE; PMID 15324660, 17353931, 35271311, 36931259, 17145710]; LBR [DOMINO, HINT, HPRD, IntAct, SPIKE; PMID 15324660, 17353931, 35271311, 17145710]; LMO7 [HINT, HPRD; PMID 15324660, 33961781, 35271311, 36931259]; LRRK2 [HINT, IntAct; PMID 20642453, 23075850, 28202711]; LSR [DOMINO, HINT, HPRD, IntAct, SPIKE; PMID 15324660, 17353931, 33961781, 36931259, 17145710]; LUC7L2 [DOMINO, HINT, HPRD, IntAct, SPIKE; PMID 15324660, 17353931, 29100370, 17145710]; LUC7L3 [DOMINO, HINT, HPRD, SPIKE; PMID 15324660, 17353931]; MACIR [HINT, IntAct; PMID 33961781, 36931259, 32814053]; MAGOHB [DOMINO, HPRD, SPIKE; PMID 15324660]; MAP3K5 [HINT, InnateDB, IntAct; PMID 19935702, 33961781, 35271311]; MAP3K6 [HINT, InnateDB, IntAct; PMID 19935702, 33961781]; MAP3K9 [HINT, IntAct; PMID 36931259, 32814053]; MAPKAP1 [HINT, HPRD, IntAct, SPIKE; PMID 17353931, 33961781, 35271311, 36931259, 15324660, 17145710]; MARK1 [HINT, IntAct, SPIKE; PMID 17353931, 33961781, 35271311, 17145710]; MARK2 [HINT, IntAct, SPIKE; PMID 16959763, 32707033, 33961781, 35271311, 36931259, 17353931]; MDM4 [BioGRID, DOMINO, HINT, HPRD, IntAct, LMPID, SPIKE; PMID 22556425, 24190973, 16511572, 16511560, 16227609, 16943424]; MFAP1 [DOMINO, HINT, HPRD, SPIKE; PMID 15324660, 17353931, 17145710]; MICALL1 [DOMINO, HINT, HPRD, IntAct, SPIKE; PMID 15324660, 17353931, 33961781, 35271311, 36931259]; MIEF1 [DOMINO, HINT, HPRD, SPIKE; PMID 15324660, 36931259]; MIEF1 [DOMINO, HINT, HPRD, SPIKE; PMID 15324660, 36931259]; MPHOSPH9 [IntAct, SPIKE; PMID 20936779]; MPRIP [DOMINO, HINT, HPRD, IntAct, SPIKE; PMID 15324660, 17353931, 33961781, 35271311]; MSL2 [SPIKE; PMID 20936779]; MTREX [HINT, IntAct, SPIKE; PMID 17353931, 36931259, 17145710]; MYCBP2 [DOMINO, HINT, HPRD, IntAct, SPIKE; PMID 15324660, 17353931, 33961781, 35271311, 17145710]
55. Binding partners, no direction known: MYH10 [SPIKE; PMID 20936779]; N4BP3 [HINT, HPRD; PMID 33961781, 35271311, 36931259, 15324660]; NADK [DOMINO, HINT, IntAct, SPIKE; PMID 15324660, 17353931, 33961781, 35271311, 17145710]; NCKAP1 [HINT, HPRD, IntAct, SPIKE; PMID 17353931, 33961781, 35271311, 36931259, 15324660, 17145710]; NCKIPSD [HINT, HPRD, IntAct, SPIKE; PMID 17353931, 33961781, 36931259, 15324660, 17145710]; NDE1 [HPRD, Wang; PMID 15324660]; NDEL1 [SPIKE; PMID 20936779]; NDRG1 [HINT, IntAct, SPIKE; PMID 17353931, 36931259, 17145710]; NEDD4L [HINT, IntAct, SPIKE; PMID 33961781, 34294877, 36931259, 20936779]; NELFE [HINT, IntAct, SPIKE; PMID 17353931, 36931259, 17145710]; NOLC1 [DOMINO, HINT, HPRD, IntAct, SPIKE; PMID 15324660, 17353931, 33961781, 36931259, 17145710]; NUMBL [HINT, HPRD; PMID 15324660, 33961781, 35271311, 36931259]; OPTN [HINT, InnateDB; PMID 21903422, 36931259]; OSBPL3 [DOMINO, HINT, HPRD, IntAct, SPIKE; PMID 15324660, 17353931, 33961781, 35271311, 36931259, 17145710]; PABPC1 [HINT, HPRD, IntAct, SPIKE; PMID 15324660, 17353931, 17145710]; PANK2 [HINT, IntAct; PMID 17353931, 33961781, 35271311, 36931259]; PARD3 [HINT, HPRD, IntAct, SPIKE; PMID 17353931, 33961781, 35271311, 36931259, 15324660, 17145710]; PARD3B [DOMINO, HPRD, SPIKE; PMID 15324660]; PFKFB2 [HINT, HPRD, IntAct, SPIKE; PMID 17353931, 33961781, 35271311, 36931259, 15324660, 17145710]; PHLDB2 [HINT, HPRD; PMID 33961781, 35271311, 36931259, 15324660]; PI4KB [HINT, HPRD, IntAct, SPIKE; PMID 15324660, 17353931, 33961781, 35271311, 36931259, 17145710]; PIK3C3 [DOMINO, HINT, HPRD, IntAct, SPIKE; PMID 15324660, 17353931, 33961781, 36931259, 17145710]; PIK3R1 [HINT, HPRD, SPIKE; PMID 15324660, 17353931]; PKP2 [HINT, HPRD; PMID 33961781, 35271311, 36931259, 15324660]; PLEKHA5 [HINT, HPRD; PMID 33961781, 35271311, 36931259, 15324660]; PNN [DOMINO, HINT, HPRD, IntAct, SPIKE; PMID 15324660, 17353931, 17145710]; PPFIA1 [HINT, HPRD; PMID 33961781, 35271311, 15324660]; PPFIBP1 [DOMINO, HINT, HPRD, IntAct, SPIKE; PMID 15324660, 17353931, 33961781, 35271311, 36931259, 17145710]; PPIG [DOMINO, HINT, HPRD, SPIKE; PMID 15324660, 17353931, 17145710]; PPP1R3D [HINT, IntAct, SPIKE; PMID 17353931, 33961781, 17145710]
56. Binding partners, no direction known: PRLR [DOMINO, HPRD, LMPID, SPIKE; PMID 12819209]; PRP4K [DOMINO, HINT, IntAct; PMID 15324660, 17353931, 33961781]; PRPF19 [DOMINO, HINT, IntAct, SPIKE; PMID 15324660, 17353931, 17145710]; PRPF38B [DOMINO, HINT, HPRD, SPIKE; PMID 15324660, 17353931, 17145710]; PRPF40A [HPRD, SPIKE; PMID 15324660]; PTPN14 [HINT, HPRD; PMID 15324660, 33961781, 35271311, 36931259]; PTPN3 [HINT, IntAct, Lit-BM-17, SPIKE; PMID 17353931, 27880917, 28330616, 33961781, 36931259, 20936779, 17145710]; PUF60 [DOMINO, HINT, HPRD, IntAct, SPIKE; PMID 15324660, 17353931]; RAB11FIP2 [DOMINO, HINT, HPRD, IntAct, SPIKE; PMID 15324660, 17353931, 33961781, 35271311, 36931259, 17145710]; RABEP1 [DOMINO, HINT, HPRD, IntAct, SPIKE; PMID 15324660, 17353931, 33961781, 35271311, 17145710]; RABGEF1 [DOMINO, HINT, IntAct, SPIKE; PMID 15324660, 17353931, 33961781]; RACGAP1 [DOMINO, HINT, HPRD, IntAct, SPIKE; PMID 15324660, 17353931, 26496610, 33961781, 35271311, 17145710]; RAI14 [DOMINO, HINT, HPRD, IntAct, SPIKE; PMID 15324660, 17353931, 33961781, 35271311, 17145710]; RALGPS2 [DOMINO, HINT, HPRD, IntAct, SPIKE; PMID 15324660, 17353931, 33961781, 35271311, 36931259, 17145710]; RAPGEF6 [HINT, HPRD; PMID 35271311, 36931259, 15324660]; RASAL2 [DOMINO, HINT, HPRD, IntAct, SPIKE; PMID 15324660, 17353931, 33961781, 35271311, 36931259, 17145710]; RASSF8 [DOMINO, HINT, HPRD, IntAct, SPIKE; PMID 15324660, 17353931, 33961781, 36931259, 17145710]; RIMS3 [HINT, IntAct; PMID 33961781, 32814053]; RIPOR2 [SPIKE; PMID 20936779]; RMDN3 [DOMINO, HINT, HPRD, IntAct, Lit-BM-17, SPIKE; PMID 15324660, 17353931, 18771726, 20936779, 17145710]; RNPS1 [DOMINO, HINT, HPRD, SPIKE; PMID 15324660, 17353931]; RPTOR [HINT, InnateDB; PMID 18439900, 36931259]; RSRC1 [HINT, SPIKE; PMID 17353931, 36931259, 17145710]; SAMD4A [DOMINO, HINT, HPRD, IntAct, SPIKE; PMID 15324660, 17353931, 30833792, 33961781, 36931259, 17145710]; SAMD4B [HINT, HPRD, IntAct, SPIKE; PMID 15324660, 17353931, 33961781, 35271311, 36931259, 17145710]; SF3B3 [DOMINO, HINT, HPRD, IntAct, SPIKE; PMID 15324660, 17353931, 29100370, 17145710]; SH3BP4 [DOMINO, HINT, HPRD, IntAct, Lit-BM-17, SPIKE; PMID 15324660, 17353931, 33961781, 35271311, 36931259, 20936779, 17145710]; SH3BP5L [DOMINO, HINT, HPRD, IntAct, SPIKE; PMID 15324660, 17353931, 33961781, 36931259, 17145710]; SHCBP1 [DOMINO, HINT, IntAct, SPIKE; PMID 15324660, 17353931, 33961781, 35271311, 17145710]; SHKBP1 [HINT, HPRD; PMID 33961781, 35271311, 36931259, 15324660]
57. Binding partners, no direction known: SHROOM2 [HINT, HPRD; PMID 15324660, 33961781]; SHTN1 [HINT, SPIKE; PMID 17353931, 36931259, 17145710]; SIMC1 [SPIKE; PMID 20936779]; SNRNP200 [DOMINO, HINT, HPRD, SPIKE; PMID 15324660, 17353931, 17145710]; SNX33 [HINT, IntAct; PMID 33961781, 32814053]; SON [DOMINO, HINT, HPRD, SPIKE; PMID 15324660, 17353931, 17145710]; SRGAP2 [DOMINO, HINT, HPRD, IntAct, SPIKE; PMID 15324660, 17353931, 33961781, 35271311, 36931259, 17145710]; SRRM1 [DOMINO, HINT, HPRD, IntAct, SPIKE; PMID 15324660, 17353931, 36931259, 17145710]; SRRM2 [DOMINO, HINT, HPRD, IntAct, SPIKE; PMID 15324660, 17353931, 33961781, 17145710]; SRSF1 [HINT, IntAct, SPIKE; PMID 17353931, 33961781, 17145710]; SRSF10 [DOMINO, HINT, HPRD, IntAct, SPIKE; PMID 15324660, 17353931, 33961781, 36931259, 17145710]; SRSF11 [HINT, SPIKE; PMID 17353931, 36931259, 17145710]; SRSF3 [HPRD, SPIKE; PMID 15324660, 17145710]; STIM1 [HINT, IntAct; PMID 35271311, 32814053]; STK4 [HINT, IntAct, SPIKE; PMID 17353931, 36931259, 17145710]; SYNPO [SPIKE; PMID 20936779]; SYNPO2 [SPIKE; PMID 20936779]; TBC1D1 [DOMINO, HINT, HPRD, IntAct, SPIKE; PMID 15324660, 17353931, 33961781, 35271311, 36931259, 17145710]; TBC1D4 [HINT, HPRD; PMID 33961781, 35271311, 36931259, 15324660]; TERF1 [Lit-BM-17, SPIKE; PMID 20936779, 21044950]; THRAP3 [DOMINO, HINT, HPRD, IntAct, SPIKE; PMID 15324660, 17353931, 17145710]; TIAM1 [DOMINO, HINT, HPRD, IntAct, SPIKE; PMID 15324660, 17353931, 33961781, 35271311, 17145710]; TJP2 [DOMINO, HINT, HPRD, IntAct, SPIKE; PMID 15324660, 17353931, 33961781, 36931259]; TMEM102 [DOMINO, HINT, HPRD, IntAct, SPIKE; PMID 15324660, 17353931, 36931259, 17145710]; TNFAIP3 [HINT, HPRD, IntAct, SPIKE; PMID 36931259, 8702721, 20936779]; TP53BP2 [HINT, HPRD; PMID 33961781, 35271311, 36931259, 15324660]; TRA2A [DOMINO, HINT, HPRD, IntAct, SPIKE; PMID 15324660, 17353931, 33961781]; TRA2B [DOMINO, HINT, HPRD, IntAct, SPIKE; PMID 15324660, 17353931, 17145710]; TRIM21 [DOMINO, SPIKE; PMID 15324660]; TSC1 [DOMINO, HINT, HPRD, IntAct, SPIKE; PMID 15324660, 17353931, 33961781, 35271311, 17145710]
58. Binding partners, no direction known: TSC2 [DOMINO, HINT, HPRD, InnateDB, IntAct, SPIKE; PMID 12438239, 33961781, 35271311, 12364343]; TUBA1A [DOMINO, SPIKE, Wang; PMID 15324660]; TUBA4A [HPRD, Wang; PMID 15324660]; TUBB [DOMINO, HPRD, InnateDB, SPIKE, Wang; PMID 15324660]; TUBB4A [HPRD, Wang; PMID 15324660]; UBB [DOMINO, InnateDB; PMID 15324660, 24816145]; UBC [DOMINO, HPRD, SPIKE; PMID 15324660]; USP8 [DOMINO, HINT, HPRD, IntAct, SPIKE; PMID 15324660, 17353931, 33961781, 36931259, 17145710]; VIM [DOMINO, HINT, IntAct, SPIKE; PMID 15324660, 36931259]; WWTR1 [HINT, IntAct, SPIKE; PMID 33961781, 36931259, 20936779]; YAP1 [DOMINO, HINT, HPRD, IntAct, SPIKE; PMID 15324660, 17353931, 24366813, 33961781, 35271311, 36931259, 17145710]; YWHAG [BioGRID, DIP, HINT, HPRD, IntAct; PMID 33556408, 36427566, 17085597, 10559254, 20639859, 24055376, 24853335, 26888287, 29649512, 29784830, 30281929, 30653408, 31961068, 33146997, 34294877, 34413451]; ZBTB21 [DOMINO, HINT, HPRD, IntAct, SPIKE; PMID 15324660, 17353931, 33961781, 35271311, 36931259, 17145710]; ZFP36 [HPRD, SPIKE; PMID 11886850, 16189514]; ZNF638 [HINT, IntAct, SPIKE; PMID 17353931, 33961781, 35271311, 17145710]

Intercellular roles and location: intracellular
NetPath pathways: Prolactin; Tumor necrosis factor (TNF) alpha